The Ca2+ Channel Auxiliary Subunit β Types 1-4 (CCA-β) Family (TC 8.A.22)
============================================================

Transporter Classification Database family. Class 8: Accessory Factors Involved in Transport; subclass 8.A: Auxiliary transport proteins.

The calcium β auxiliary subunits are cytosolic proteins with no transmembrane segments. Their structures and interaction sites with the α-subunits have been determined (Hanlon and Wallace, 2002van Petegem et al., 2004). Expression of β-subunits has been demonstrated in muscle, heart, lung and other tissues. β-subunits can associate with the membrane even in the absence of the principal α-subunit through an acidic motif or lipid modification. It has been suggested that β-subunit-dependent modulation of N-type calcium channels via the mitogen-activated protein kinase might regulate release of neurotransmitters (Fitzgerald, 2002). Like other subunits in the calcium channel complex, these β-subunits are alternatively spliced and modified post-translationally. It has been reported that α2δ subunits (TC# 8.A.18) require the presence of β-subunits in order to be functional (Dolphin et al., 1999). Many protein of TC families 8.A.22 and 8.A.24 and others contain PDZ, SH3 and kinase domains involved in signal transduction, often interacting with receptors and transporters. Therefore, these two families share about 400 aas iin common.

In animals, calcium regulates heartbeat, muscle contraction, neuronal communication, hormone release, cell division, and gene transcription. Major entryways for Ca2+ in excitable cells are high-voltage activated (HVA) Ca2+ channels, Cav (Buraei and Yang, 2010). These are plasma membrane proteins composed of several subunits, including α1, α2δ, β, and γ. Although the principal α1 subunit contains the channel pore, gating machinery and most drug binding sites, the cytosolic auxiliary β subunit plays an essential role in regulating the surface expression and gating properties of HVA Ca2+ channels. Cavβ is also crucial for the modulation of HVA Ca2+ channels by G proteins, kinases, and the Ras-related RGK GTPases. Additional proteins modulate HVA Ca2+ channels by binding to Cavβ, and it may carry out Ca2+ channel-independent functions, including directly regulating gene transcription. All four subtypes of Cavβ, encoded by different genes, have a modular organization, consisting of three variable regions, a conserved guanylate kinase (GK) domain, and a conserved Src-homology 3 (SH3) domain, placing them into the membrane-associated guanylate kinase (MAGUK) protein family. Crystal structures of Cavβs reveal how they interact with Cavα1 (Buraei and Yang, 2010).

Voltage-gated calcium channels conduct Ca2+ ions in response to membrane depolarization. The resulting transient increase in cytoplasmic free calcium concentration is a critical trigger for the initiation of such vital responses as muscle contraction and transcription. L-type Cav1.2 calcium channels are complexes of the pore-forming α1C subunit associated with cytosolic Cavβ subunits. All major Cavβs share a highly homologous membrane associated guanylate kinase-like (MAGUK) domain that binds to α1C at the α-interaction domain (AID), a short motif in the linker between transmembrane repeats I and II. In this study we show that Cavβ subunits form multimolecular homo- and heterooligomeric complexes in human vascular smooth muscle cells expressing native calcium channels and in Cos7 cells expressing recombinant Cav1.2 channel subunits. Cavβs oligomerize at the α1C subunits residing in the plasma membrane and bind to the AID. However, Cavβ oligomerization occurs independently on the association with α1C. Molecular structures responsible for Cavβ oligomerization reside in 3 regions of the guanylate kinase subdomain of MAGUK. An augmentation of Cavβ homooligomerization significantly increases the calcium current density, while heterooligomerization may also change the voltage-dependence and inactivation kinetics of the channel. Thus, oligomerization of Cavβ subunits represents a novel and essential aspect of calcium channel regulation.